zinc finger MYM-type protein 2/3/4
KEGG ortholog K24675
Symbol: ZMYM2_3_4

Diseases
  X-linked intellectual developmental disorder (H00480)
  Neurodevelopmental disorder with histone modification defect (H02803)

Functional classification
  KEGG Orthology (KO) > Brite Hierarchies > Protein families: genetic information processing > Chromosome and associated proteins
  Chromosome and associated proteins > Eukaryotic type > Histone modification proteins > HDAC complexes > BRAF-HDAC complex

Genes in model organisms
  Homo sapiens (human): ZMYM2, ZMYM4, ZMYM3
  Mus musculus (house mouse): Zmym3, Zmym4, Zmym2
  Drosophila melanogaster (fruit fly): woc
  Rattus norvegicus (rat): Zmym2, Zmym4, Zmym3
  Danio rerio (zebrafish): zmym4.1, zmym2

References
  Popovici C et al. Fibroblast growth factor receptor 1 is fused to FIM in stem-cell myeloproliferative disorder with t(8;13). Proc Natl Acad Sci U S A 95:5712-7 (1998) PMID:9576949
  van der Maarel SM et al. Cloning and characterization of DXS6673E, a candidate gene for X-linked mental retardation in Xq13.1. Hum Mol Genet 5:887-97 (1996) PMID:8817323
  Bai SW et al. Identification and characterization of a set of conserved and new regulators of cytoskeletal organization, cell morphology and migration. BMC Biol 9:54 (2011) doi:10.1186/1741-7007-9-54
